# C1b-C1x:O1a+*-*+O2x:C1d-C1z; O1a-O2x:*-C1x:C1b-C1x
KEGG reaction class RC03509 (atom-type changes at the reaction centre, the different atoms and the matched atoms)

Substrate-product pairs:
- 1-(4-Methoxyphenyl)-N-methyl-N-[(3-methyloxetan-3-yl)methyl]methanamine / 2-({[(4-Methoxyphenyl)methyl](methyl)amino}methyl)-2-methylpropane-1,3-diol

Reactions:
- 1-(4-Methoxyphenyl)-N-methyl-N-[(3-methyloxetan-3-yl)methyl]methanamine + H2O <=> 2-({[(4-Methoxyphenyl)methyl](methyl)amino}methyl)-2-methylpropane-1,3-diol (R11930)
